Relations of Homo sapiens SCLY in Comparative Toxicogenomics Database, through Pathway Commons
This database curates links between chemicals and genes. Its gene-to-gene pairs are inferred by rule, often only because both genes are linked to the same chemical, so the cited papers may not show a direct effect.

SCLY has its state changed by ABCC1 [PMID 12018890, 23052202, 26598702]; AQP9 [PMID 15336539, 16968895, 19100828, 23563754, 25953102, 26598702]; CSF3 [PMID 22940758, 26598702]; OGA; SLC2A1 [PMID 17064664, 26598702].
SCLY is affected by (-)-demecolcine [PMID 23649840]; (-)-epigallocatechin 3-gallate [PMID 22079256]; 2,3,7,8-tetrachlorodibenzodioxine [PMID 20106945, 21632981, 21724226, 32109520]; 5-aza-2'-deoxycytidine [PMID 21095227]; Arsenic Trioxide [PMID 26598702]; Vincristine [PMID 23649840]; all-trans-retinoic acid [PMID 23724009, 33167477]; cisplatin [PMID 27392435]; cobalt dichloride [PMID 19320972]; cyclosporin A [PMID 20106945, 25562108]; dibutyl phthalate [PMID 30218697]; enzyme inhibitor [PMID 23301498]; ethyl methanesulfonate [PMID 23649840]; formaldehyde [PMID 23649840]; hydrogen peroxide [PMID 20044591]; paracetamol [PMID 21420995]; phorbol 13-acetate 12-myristate [PMID 30218697]; potassium chromate [PMID 22079256]; valproic acid [PMID 17292431, 23179753, 25979313, 29154799].